Relations of Homo sapiens STX11 in Comparative Toxicogenomics Database, through Pathway Commons
Gene-to-gene relations here were derived automatically, often by joining two papers through a shared chemical. They need not mean that one gene acts on the other.

STX11 is affected by (-)-epigallocatechin 3-gallate [PMID 22079256]; 1-chloro-2,4-dinitrobenzene [PMID 17374397]; 17beta-estradiol [PMID 31614463]; 2,3,7,8-tetrachlorodibenzodioxine [PMID 17101203, 22298810]; 4,4'-sulfonyldiphenol [PMID 31601247]; 4-(ethoxymethylene)-2-phenyloxazol-5-one [PMID 17374397]; CGP 52608 [PMID 28238834]; Licochalcone B [PMID 33647349]; N(alpha)-methyl-L-tryptophan [PMID 31054353]; S-(1,2-dichlorovinyl)-L-cysteine [PMID 35811015]; aflatoxin B1 [PMID 22100608]; all-trans-retinoic acid [PMID 33167477]; amiodarone [PMID 19774075]; aristolochic acid A [PMID 33212167]; benzene [PMID 20359517]; benzo[a]pyrene [PMID 27901495, 32234424]; bisphenol A [PMID 31715268]; chromium(6+) [PMID 30690063]; cisplatin [PMID 27392435, 27594783]; dichloromethane [PMID 20359517]; ethylbenzene [PMID 20359517]; gold molecular entity [PMID 34973136]; hydralazine [PMID 17183730]; lipopolysaccharide [PMID 35811015]; methyl methanesulfonate [PMID 23649840].
STX11 is affected by methylisothiazolinone [PMID 31629900]; naphthoquinone [PMID 23811387]; nickel atom [PMID 24768652, 25583101]; nickel sulfate [PMID 16780908, 17374397]; o-xylene [PMID 20359517]; paracetamol [PMID 29067470, 33387578]; potassium chromate [PMID 22079256, 22714537]; silicon dioxide [PMID 25895662]; sunitinib [PMID 31533062]; temozolomide [PMID 31758290]; toluene [PMID 20359517]; trichloroethene [PMID 20359517]; troglitazone [PMID 19140230]; urethane [PMID 28818685]; valproic acid [PMID 17183730, 29154799].
STX11 is in a complex with RORA.